MNXR191447: fatty-acyl-CoA synthase system

Reaction: a 3-oxohexacosanoyl-[acp domain within a fatty acid synthase] (MNXM1133879) + H(+) (MNXM1) + NADPH (MNXM738702) = a (3R)-3-hydroxyhexacosanoyl-[acp domain within a fatty acid synthase] (MNXM1134728) + NADP(+) (MNXM5)
Mass and charge balanced.
Compounds:
- a 3-oxohexacosanoyl-[acp domain within a fatty acid synthase] (MNXM1133879; metacycM:3-oxo-cerotoyl-TYPE-I-FAS-ACPs), C40H73N3O10PS*2, charge -1, SMILES [*]N[C@@H](COP(=O)([O-])OCC(C)(C)[C@@H](O)C(=O)NCCC(=O)NCCSC(=O)CC(=O)CCCCCCCCCCCCCCCCCCCCCCC)C([*])=O
- H(+) (MNXM1; mnx:PROTON), H, charge 1, SMILES [H+]
- NADPH (MNXM738702; chebi:57783), C21H26N7O17P3, charge -4, SMILES NC(=O)C1=CN([C@@H]2O[C@H](COP(=O)([O-])OP(=O)([O-])OC[C@H]3O[C@@H](N4C=NC5=C4N=CN=C5N)[C@H](OP(=O)([O-])[O-])[C@@H]3O)[C@@H](O)[C@H]2O)C=CC1
- a (3R)-3-hydroxyhexacosanoyl-[acp domain within a fatty acid synthase] (MNXM1134728; metacycM:R-3-hydroxycerotoyl-TYPE-I-FAS-ACPs), C40H75N3O10PS*2, charge -1, SMILES [*]N[C@@H](COP(=O)([O-])OCC(C)(C)[C@@H](O)C(=O)NCCC(=O)NCCSC(=O)C[C@H](O)CCCCCCCCCCCCCCCCCCCCCCC)C([*])=O
- NADP(+) (MNXM5; chebi:58349), C21H25N7O17P3, charge -3, SMILES NC(=O)C1=CC=C[N+]([C@@H]2O[C@H](COP(=O)([O-])OP(=O)([O-])OC[C@H]3O[C@@H](N4C=NC5=C4N=CN=C5N)[C@H](OP(=O)([O-])[O-])[C@@H]3O)[C@@H](O)[C@H]2O)=C1
EC numbers: 2.3.1.86 (fatty-acyl-CoA synthase system)

The same reaction in each source database:
- MetaCyc RXN-10060: a (3R)-3-hydroxyhexacosanoyl-[acp domain within a fatty acid synthase] + NADP+ <= a 3-oxohexacosanoyl-[acp domain within a fatty acid synthase] + NADPH + H+
